Relations of Homo sapiens HNRNPUL2-BSCL2 in Comparative Toxicogenomics Database, through Pathway Commons

HNRNPUL2-BSCL2 is affected by bisphenol A [PMID 27685785].